Nitrofurantoin
organism not stated, Comparative Toxicogenomics Database, MeSH D009582

Interactions in context:
- [Hypoxanthine co-treated with XDH protein] results in increased reduction of Nitrofurantoin (PMID 19017535)

Effects on cell and tissue processes:
- Nitrofurantoin promotes the reaction [Bleomycin results in increased DNA catabolic process] (PMID 7062279)
